# High-throughput cluster 174
Organism: Saccharomyces cerevisiae S288C
Source: YHTP2008, clusters from affinity purification and mass spectrometry

Subunits:
CDC43
RAM1
RAM2

Related known complex: Farnesyltransferase (Ftase) complex; geranylgeranyltransferase I (GGTase I) complex